One subsystem of Published model mus_musculus, a genome-scale metabolic model of an organism that the file does not name: 67 reactions.
The model file names no subsystems; reactions are grouped by the subsystem or pathway that their identifiers have in BiGG, VMH, KEGG or MetaCyc, so a group may be only a fragment of its pathway.

reaction | equation | compartment | EC | gene rule | PMID
Naphthalene, NADPH:oxygen oxidoreductase (RH-hydroxylating or | NADPH + Oxygen + H+ + Naphthalene → H2O + (1R,2S)-Naphthalene 1,2-oxide | cytosol | - | - | -
RX:glutathione R-transferase | Glutathione + (1R,2S)-Naphthalene 1,2-oxide → (1R)-Hydroxy-(2R)-glutathionyl-1,2-dihydronaphthalene | cytosol | - | - | -
(1R,2S)-naphthalene 1,2-oxide hydrolase | H2O + (1R,2S)-Naphthalene 1,2-oxide → 1,2-Dihydronaphthalene-1,2-diol | cytosol | - | - | -
1,2-Dihydronaphthalene-1,2-diol dehydrogenase | 1,2-Dihydronaphthalene-1,2-diol → NADPH + H+ + Naphthalene-1,2-diol | cytosol | - | - | -
1,2-Dihydronaphthalene-1,2-diol, NADPH:oxygen oxidoreductase | NADPH + Oxygen + H+ + 1,2-Dihydronaphthalene-1,2-diol → H2O + 1,2-Dihydroxy-3,4-epoxy-1,2,3,4-tetrahydronaphthalene | cytosol | - | - | -
Naphthalene, NADPH:oxygen oxidoreductase (RH-hydroxylating or | NADPH + Oxygen + H+ + Naphthalene → H2O + (1S,2R)-Naphthalene 1,2-oxide | cytosol | - | - | -
RX:glutathione R-transferase | Glutathione + (1S,2R)-Naphthalene 1,2-oxide → (1R)-Glutathionyl-(2R)-hydroxy-1,2-dihydronaphthalene | cytosol | - | - | -
RX:glutathione R-transferase | Glutathione + (1S,2R)-Naphthalene 1,2-oxide → (1S)-Hydroxy-(2S)-glutathionyl-1,2-dihydronaphthalene | cytosol | - | - | -
(1S,2R)-naphthalene 1,2-oxide hydrolase | H2O + (1S,2R)-Naphthalene 1,2-oxide → 1,2-Dihydronaphthalene-1,2-diol | cytosol | - | - | -
RX:glutathione R-transferase | Glutathione_mt + (1R,2S)-Naphthalene 1,2-oxide_mt → (1R)-Hydroxy-(2R)-glutathionyl-1,2-dihydronaphthalene_mt | mitochondria | - | - | -
RX:glutathione R-transferase | Glutathione_mt + (1S,2R)-Naphthalene 1,2-oxide_mt → (1R)-Glutathionyl-(2R)-hydroxy-1,2-dihydronaphthalene_mt | mitochondria | - | - | -
RX:glutathione R-transferase | Glutathione_mt + (1S,2R)-Naphthalene 1,2-oxide_mt → (1S)-Hydroxy-(2S)-glutathionyl-1,2-dihydronaphthalene_mt | mitochondria | - | - | -
beta-Naphthol, NADPH:oxygen oxidoreductase (RH-hydroxylating or | NADPH + Oxygen + H+ + beta-Naphthol → H2O + Naphthalene-1,2-diol | cytosol | - | - | -
1-Nitronaphthalene, NADPH:oxygen oxidoreductase (RH-hydroxylating or | NADPH + Oxygen + H+ + 1-Nitronaphthalene → H2O + 1-Nitronaphthalene-7,8-oxide | cytosol | - | - | -
1-Nitronaphthalene-7,8-oxide:glutathione R-transferase | Glutathione + 1-Nitronaphthalene-7,8-oxide → 1-Nitro-7-hydroxy-8-glutathionyl-7,8-dihydronaphthalene | cytosol | - | - | -
1-Nitronaphthalene-7,8-oxide:glutathione R-transferase | Glutathione + 1-Nitronaphthalene-7,8-oxide → 1-Nitro-7-glutathionyl-8-hydroxy-7,8-dihydronaphthalene | cytosol | - | - | -
1-Nitronaphthalene, NADPH:oxygen oxidoreductase (RH-hydroxylating or | NADPH + Oxygen + H+ + 1-Nitronaphthalene → H2O + 1-Nitronaphthalene-5,6-oxide | cytosol | - | - | -
1-Nitronaphthalene-5,6-oxide:glutathione R-transferase | Glutathione + 1-Nitronaphthalene-5,6-oxide → 1-Nitro-5-hydroxy-6-glutathionyl-5,6-dihydronaphthalene | cytosol | - | - | -
1-Nitronaphthalene-5,6-oxide:glutathione R-transferase | Glutathione + 1-Nitronaphthalene-5,6-oxide → 1-Nitro-5-glutathionyl-6-hydroxy-5,6-dihydronaphthalene | cytosol | - | - | -
1-nitronaphthalene-5,6-oxide hydrolase | H2O + 1-Nitronaphthalene-5,6-oxide → 1-Nitro-5,6-dihydroxy-dihydronaphthalene | cytosol | - | - | -
1-Nitronaphthalene-7,8-oxide:glutathione R-transferase | Glutathione_mt + 1-Nitronaphthalene-7,8-oxide_mt → 1-Nitro-7-hydroxy-8-glutathionyl-7,8-dihydronaphthalene_mt | mitochondria | - | - | -
1-Nitronaphthalene-7,8-oxide:glutathione R-transferase | Glutathione_mt + 1-Nitronaphthalene-7,8-oxide_mt → 1-Nitro-7-glutathionyl-8-hydroxy-7,8-dihydronaphthalene_mt | mitochondria | - | - | -
1-Nitronaphthalene-5,6-oxide:glutathione R-transferase | Glutathione_mt + 1-Nitronaphthalene-5,6-oxide_mt → 1-Nitro-5-hydroxy-6-glutathionyl-5,6-dihydronaphthalene_mt | mitochondria | - | - | -
1-Nitronaphthalene-5,6-oxide:glutathione R-transferase | Glutathione_mt + 1-Nitronaphthalene-5,6-oxide_mt → 1-Nitro-5-glutathionyl-6-hydroxy-5,6-dihydronaphthalene_mt | mitochondria | - | - | -
Bromobenzene, NADPH:oxygen oxidoreductase (RH-hydroxylating or | NADPH + Oxygen + H+ + Bromobenzene → H2O + Bromobenzene-3,4-oxide | cytosol | - | - | -
Bromobenzene-3,4-oxide:glutathione R-transferase | Glutathione + Bromobenzene-3,4-oxide → 3,4-Dihydro-3-hydroxy-4-S-glutathionyl bromobenzene | cytosol | - | - | -
bromobenzene-3,4-oxide hydrolase | H2O + Bromobenzene-3,4-oxide → Bromobenzene-3,4-dihydrodiol | cytosol | - | - | -
Bromobenzene, NADPH:oxygen oxidoreductase (RH-hydroxylating or | NADPH + Oxygen + H+ + Bromobenzene → H2O + Bromobenzene-2,3-oxide | cytosol | - | - | -
Bromobenzene-2,3-oxide:glutathione R-transferase | Glutathione + Bromobenzene-2,3-oxide → 2,3-Dihydro-2-S-glutathionyl-3-hydroxy bromobenzene | cytosol | - | - | -
bromobenzene-2,3-oxide hydrolase | H2O + Bromobenzene-2,3-oxide → Bromobenzene-2,3-dihydrodiol | cytosol | - | - | -
Bromobenzene-3,4-oxide:glutathione R-transferase | Glutathione_mt + Bromobenzene-3,4-oxide_mt → 3,4-Dihydro-3-hydroxy-4-S-glutathionyl bromobenzene_mt | mitochondria | - | - | -
Bromobenzene-2,3-oxide:glutathione R-transferase | Glutathione_mt + Bromobenzene-2,3-oxide_mt → 2,3-Dihydro-2-S-glutathionyl-3-hydroxy bromobenzene_mt | mitochondria | - | - | -
4-Bromophenol, NADPH:oxygen oxidoreductase (RH-hydroxylating or | NADPH + Oxygen + H+ + 4-Bromophenol → H2O + 4-Bromophenol-2,3-epoxide | cytosol | - | - | -
Benzpyrene, NADPH:oxygen oxidoreductase (RH-hydroxylating or | NADPH + Oxygen + H+ + Benzpyrene → H2O + Benzo[a]pyrene-9,10-oxide | cytosol | - | - | -
Benzpyrene,NADPH:oxygen oxidoreductase (RH-hydroxylating or | NADPH + Oxygen + H+ + Benzpyrene → H2O + Benzo[a]pyrene-7,8-oxide | cytosol | - | - | -
benzo[a]pyrene-7,8-oxide hydrolase | H2O + Benzo[a]pyrene-7,8-oxide → Benzo[a]pyrene-7,8-diol | cytosol | - | - | -
Benzo[a]pyrene-7,8-diol:glutathione R-transferase | Glutathione + Benzo[a]pyrene-7,8-diol → H2O + 7,8-Dihydro-7-hydroxy-8-S-glutathionyl-benzo[a]pyrene | cytosol | - | - | -
Benzo[a]pyrene-7,8-diol, NADPH:oxygen oxidoreductase | NADPH + Oxygen + H+ + Benzo[a]pyrene-7,8-diol → H2O + Benzo[a]pyrene-7,8-dihydrodiol-9,10-oxide | cytosol | - | - | -
Benzpyrene,NADPH:oxygen oxidoreductase (RH-hydroxylating or | NADPH + Oxygen + H+ + Benzpyrene → H2O + Benzo[a]pyrene-4,5-oxide | cytosol | - | - | -
Benzo[a]pyrene-4,5-oxide:glutathione R-transferase | Glutathione + Benzo[a]pyrene-4,5-oxide → 4,5-Dihydro-4-hydroxy-5-S-glutathionyl-benzo[a]pyrene | cytosol | - | - | -
Benzo[a]pyrene-4,5-oxide:glutathione R-transferase | Glutathione_mt + Benzo[a]pyrene-4,5-oxide_mt → 4,5-Dihydro-4-hydroxy-5-S-glutathionyl-benzo[a]pyrene_mt | mitochondria | - | - | -
Benzo[a]pyrene-7,8-diol:glutathione R-transferase | Glutathione_mt [mitochondria] + Benzo[a]pyrene-7,8-diol_mt [mitochondria] → H2O_mt [cytosol] + 7,8-Dihydro-7-hydroxy-8-S-glutathionyl-benzo[a]pyrene_mt [mitochondria] | several | - | - | -
9-Hydroxybenzo[a]pyrene, NADPH:oxygen oxidoreductase | NADPH + Oxygen + H+ + 9-Hydroxybenzo[a]pyrene → H2O + 9-Hydroxybenzo[a]pyrene-4,5-oxide | cytosol | - | - | -
1,1-Dichloroethylene, NADPH:oxygen oxidoreductase (RH-hydroxylating | NADPH + Oxygen + H+ + 1,1-Dichloroethylene → H2O + 2,2-Dichloroacetaldehyde | cytosol | - | - | -
2,2-Dichloroacetaldehyde:glutathione R-transferase | Glutathione + 2,2-Dichloroacetaldehyde → S-(2,2-Dichloro-1-hydroxy)ethyl glutathione | cytosol | - | - | -
1,1-Dichloroethylene, NADPH:oxygen oxidoreductase (RH-hydroxylating | NADPH + Oxygen + H+ + 1,1-Dichloroethylene → H2O + 1,1-Dichloroethylene epoxide | cytosol | - | - | -
1,1-Dichloroethylene epoxide:glutathione R-transferase | Glutathione + 1,1-Dichloroethylene epoxide → HCl + 2-(S-Glutathionyl)acetyl chloride | cytosol | - | - | -
2-(S-Glutathionyl)acetyl chloride:glutathione R-transferase | Glutathione + 2-(S-Glutathionyl)acetyl chloride → HCl + 2-(S-Glutathionyl)acetyl glutathione | cytosol | - | - | -
1,1-Dichloroethylene, NADPH:oxygen oxidoreductase (RH-hydroxylating | NADPH + Oxygen + H+ + 1,1-Dichloroethylene → H2O + Chloroacetyl chloride | cytosol | - | - | -
Chloroacetyl chloride:glutathione R-transferase | Glutathione + Chloroacetyl chloride → HCl + S-(2-Chloroacetyl)glutathione | cytosol | - | - | -
2,2-Dichloroacetaldehyde:glutathione R-transferase | Glutathione_mt + 2,2-Dichloroacetaldehyde_mt → S-(2,2-Dichloro-1-hydroxy)ethyl glutathione_mt | mitochondria | - | - | -
1,1-Dichloroethylene epoxide:glutathione R-transferase | Glutathione_mt + 1,1-Dichloroethylene epoxide_mt → HCl_mt + 2-(S-Glutathionyl)acetyl chloride_mt | mitochondria | - | - | -
2-(S-Glutathionyl)acetyl chloride:glutathione R-transferase | Glutathione_mt + 2-(S-Glutathionyl)acetyl chloride_mt → HCl_mt + 2-(S-Glutathionyl)acetyl glutathione_mt | mitochondria | - | - | -
Chloroacetyl chloride:glutathione R-transferase | Glutathione_mt + Chloroacetyl chloride_mt → HCl_mt + S-(2-Chloroacetyl)glutathione_mt | mitochondria | - | - | -
Trichloroethene, NADPH:oxygen oxidoreductase (RH-hydroxylating or | NADPH + Oxygen + H+ + Trichloroethene → H2O + TCE epoxide | cytosol | - | - | -
Trichloroethene, NADPH:oxygen oxidoreductase (RH-hydroxylating or | NADPH + Oxygen + H+ + Trichloroethene → H2O + Chloral | cytosol | - | - | -
Trichloroethene:glutathione R-transferase | Glutathione + Trichloroethene → HCl + S-(1,2-Dichlorovinyl)glutathione | cytosol | - | - | -
Trichloroethene:glutathione R-transferase | Glutathione_mt + Trichloroethene_mt → HCl_mt + S-(1,2-Dichlorovinyl)glutathione_mt | mitochondria | - | - | -
Chloral:NAD(P)+ oxidoreductase | Chloral hydrate → NADH + H+ + Trichloroacetate | cytosol | - | - | -
Trichloroethanol:NAD+ oxidoreductase | NADH + H+ + Chloral hydrate → H2O + Trichloroethanol | cytosol | - | - | -
UDP-glucuronate beta-D-glucuronosyltransferase | UDP-glucuronate + Trichloroethanol ⇌ UDP + Trichloroethanol glucuronide | cytosol | - | - | -
Trichloroethanol, NADPH:oxygen oxidoreductase (RH-hydroxylating or | NADPH + Oxygen + H+ + Trichloroethanol → H2O + Trichloroacetate | cytosol | - | - | -
1,2-Dibromoethane,NADPH:oxygen oxidoreductase (RH-hydroxylating or | NADPH + Oxygen + H+ + 1,2-Dibromoethane → H2O + Hydrobromic acid + 2-Bromoacetaldehyde | cytosol | - | - | -
2-Bromoacetaldehyde:glutathione R-transferase | Glutathione + 2-Bromoacetaldehyde → Hydrobromic acid + S-(Formylmethyl)glutathione | cytosol | - | - | -
1,2-Dibromoethane:glutathione R-transferase | Glutathione + 1,2-Dibromoethane → 2 Hydrobromic acid + Glutathione episulfonium ion | cytosol | - | - | -
1,2-Dibromoethane:glutathione R-transferase | Glutathione_mt + 1,2-Dibromoethane_mt → 2 Hydrobromic acid_mt + Glutathione episulfonium ion_mt | mitochondria | - | - | -
2-Bromoacetaldehyde:glutathione R-transferase | Glutathione_mt + 2-Bromoacetaldehyde_mt → Hydrobromic acid_mt + S-(Formylmethyl)glutathione_mt | mitochondria | - | - | -

Subsystem: Metabolism of xenobiotics by cytochrome P450